Acetaminophen
Sus scrofa, Comparative Toxicogenomics Database, MeSH D000082

Acetaminophen results in decreased expression of protein:
- CDKN1A, TP53 (PMID 16330492)
